EC 3.4.22.1: cathepsin B (BRENDA) (part 15 of 17)
Reaction: Hydrolysis of proteins with broad specificity for peptide bonds. Preferentially cleaves -Arg-Arg-/- bonds in small molecule substrates (thus differing from cathepsin L). In addition to being an endopeptidase, shows peptidyl-dipeptidase activity, liberating C-terminal dipeptides

Protein in Necator americanus: cathepsin B-like cysteine protease Na-CP-2; cathepsin B-like cysteine protease Na-CP-3; cathepsin B-like cysteine protease Na-CP-4; cathepsin B-like cysteine protease Na-CP-5 [Ranjit 2008]
Substrates and products in Necator americanus: carbobenzoxy-Phe-Arg-7-amido-4-methylcoumarin + H2O -> carbobenzoxy-Phe-Arg + 7-amino-4-methylcoumarin (a fluorogenic substrate of Na-CP-3) [Ranjit 2008]; Gelatin + H2O -> ? (a substrate of Na-CP-3) [Ranjit 2008]; no activity with carbobenzoxy-Arg-Arg-7-amido-4-methylcoumarin by Na-CP-3, recombinant Na-CP-3 does not digest intact hemoglobin but digests globin fragments generated by prior hydrolysis with aspartic hemoglobinases [Ranjit 2008]
Source tissue in Necator americanus: gut (Na-CP-2 is up-regulated during the transition from a free-living larva to a blood-feeding adult worm) [Ranjit 2008]; gut (Na-CP-3 is up-regulated during the transition from a free-living larva to a blood-feeding adult worm) [Ranjit 2008]; gut (Na-CP-4 is up-regulated during the transition from a free-living larva to a blood-feeding adult worm) [Ranjit 2008]; gut (Na-CP-5 is up-regulated during the transition from a free-living larva to a blood-feeding adult worm) [Ranjit 2008]; developmental expression pattern, the isozyme is highly up-regulated in the adult stage, overview [Ranjit 2008]; developmental expression patterns, the isozymes are highly up-regulated in the adult stage, overview [Ranjit 2008]
Post-translational modification in Necator americanus: glycoprotein (Na-CP-2 N-glycosylation site at position 140) [Ranjit 2008]; glycoprotein (Na-CP-3 N-glycosylation site at positions 32, 136, 242, and 298) [Ranjit 2008]; glycoprotein (Na-CP-4 N-glycosylation site at positions 134 and 296) [Ranjit 2008]; glycoprotein (Na-CP-5 N-glycosylation site at positions 101, 135 and 245) [Ranjit 2008]; proteolytic modification (Na-CP-3 autoactivates by proteolytic cleavage at pH 4.0) [Ranjit 2008]
Subunits in Necator americanus: x * 55000, proisozyme Na-CP-3, SDS-PAGE, x * 30000, about, processed isozyme Na-CP-3, SDS-PAGE [Ranjit 2008]
Molecular weight in Necator americanus: 30000 Da (x * 55000, proisozyme Na-CP-3, SDS-PAGE, x * 30000, about, processed isozyme Na-CP-3, SDS-PAGE) [Ranjit 2008]; 55000 Da (x * 55000, proisozyme Na-CP-3, SDS-PAGE, x * 30000, about, processed isozyme Na-CP-3, SDS-PAGE) [Ranjit 2008]
pH optimum in Necator americanus: 6-7 (recombinant isozyme Na-CP-3) [Ranjit 2008]
pH range in Necator americanus: 4-7 (recombinant isozyme Na-CP-3) [Ranjit 2008]
Cloning in Necator americanus: quantitation of cysteine protease gene expression in different developmental stages, sequence comparison and phylogenetic analysis, overview. Expression of Na-CP-2 in insoluble inclusion bodies in Escherichia coli [Ranjit 2008]; quantitation of cysteine protease gene expression in different developmental stages, sequence comparison and phylogenetic analysis, overview. Expression of Na-CP-3 in soluble, secreted form in Pichia pastoris strain X-33 [Ranjit 2008]; quantitation of cysteine protease gene expression in different developmental stages, sequence comparison and phylogenetic analysis, overview. Expression of Na-CP-4 in insoluble inclusion bodies in Escherichia coli [Ranjit 2008]; quantitation of cysteine protease gene expression in different developmental stages, sequence comparison and phylogenetic analysis, overview. Expression of Na-CP-5 in insoluble inclusion bodies in Escherichia coli [Ranjit 2008]
Purification in Necator americanus: recombinant isozyme Na-CP-2 from Escherichia coli by denaturation and by nickel-NTA affinity chromatography under denaturing conditions [Ranjit 2008]; recombinant isozyme Na-CP-4 from Escherichia coli by denaturation and by nickel-NTA affinity chromatography under denaturing conditions [Ranjit 2008]; recombinant isozyme Na-CP-5 from Escherichia coli by denaturation and by nickel-NTA affinity chromatography under denaturing conditions [Ranjit 2008]; recombinant Na-CP-3 from yeast cell culture supernatant by nickel affinity chromatography [Ranjit 2008]
Names used in Necator americanus: CatB [Ranjit 2008]; cathepsin B-like cysteine protease [Ranjit 2008]; Na-CP-2 [Ranjit 2008]; Na-CP-3 [Ranjit 2008]; Na-CP-4 [Ranjit 2008]; Na-CP-5 [Ranjit 2008]

Protein in Fasciola gigantica: cat-B2 (Q86MW7) [Chantree 2013]; A0A0U4HGR1 [Siricoon 2015]
Substrates and products in Fasciola gigantica: CBZ-Phe-Arg-7-amido-4-methylcoumarin + H2O -> ? [Chantree 2013]; Gelatin + H2O -> ? [Chantree 2013]; IgG + H2O -> ? [Chantree 2013]; Type I collagen + H2O -> ? [Chantree 2013]; benzyloxycarbonyl-Arg-Arg-7-amido-4-methylcoumarin + H2O -> benzyloxycarbonyl-Arg-Arg + 7-amino-4-methylcoumarin [Siricoon 2015]; the enzyme shows substantial exopeptidase activity at a relative rate of 34.26% compared to human cathepsin B [Siricoon 2015]
Inhibitors (-) in Fasciola gigantica: cystatin C [Siricoon 2015]; stefin-1 [Siricoon 2015]; stefin-2 [Siricoon 2015]
IC50 in Fasciola gigantica: 0.00013 mM for stefin-2 (37°C, pH 4.5) [Siricoon 2015]; 0.000486 mM for cystatin C (37°C, pH 4.5) [Siricoon 2015]; 0.00068 mM for stefin-1 (37°C, pH 4.5) [Siricoon 2015]
KM in Fasciola gigantica: 0.2622 mM for benzyloxycarbonyl-Arg-Arg-7-amido-4-methylcoumarin (37°C, pH 4.5) [Siricoon 2015]
Function in Fasciola gigantica: physiological function (the enzyme could be stable and highly active in the endolysosomal pathway degrading endocytosed peptides predigested by cathepsin L in the gut lumen whereas as a secreted protease it might be short lived but still stimulating an immune response. Due to its exopeptidase activity it could be involved in the regulative processing of other proteins. It is not involved in the immediate infection process) [Siricoon 2015]
Expression in Fasciola gigantica: CatB2 is expressed only in early stages of the parasite [Chantree 2013]
Source tissue in Fasciola gigantica: juvenile [Chantree 2013]; metacercaria (whole body extracts) [Chantree 2013]; CatB2 is expressed only in early stages of the parasite [Chantree 2013]; cecal epithelium (expressed in later juvenile stages and the mature worm) [Siricoon 2015]
Molecular weight in Fasciola gigantica: 28800 Da (mature, SDS-PAGE) [Chantree 2013]; 36900 Da (proenzyme, SDS-PAGE) [Chantree 2013]
pH optimum in Fasciola gigantica: 4.5 (assay at) [Chantree 2013]; 4.5 [Siricoon 2015]
pH range in Fasciola gigantica: 3-6 (pH 3.0: about75 % of maximal activity, pH 6.0: about 50% of maximal activity) [Siricoon 2015]
Temperature optimum in Fasciola gigantica: 37 °C (assay at) [Chantree 2013, Siricoon 2015]
Thermal stability in Fasciola gigantica: 4.5 °C (maximal stability) [Siricoon 2015]
Cloning in Fasciola gigantica: recombinantly expressed in Pichia pastoris [Chantree 2013]; ProFgCB5 is expressed as a recombinant, N-terminal His-tagged protein in Escherichia coli M15. Expression in Pichia pastoris [Siricoon 2015]
Names used in Fasciola gigantica: cathepsin B2 [Chantree 2013]; rFgCatB2 [Chantree 2013]; cathepsin B5 [Siricoon 2015]

Protein in Artemia sp.: studied in [Perona 1982]
Natural substrates and products in Artemia sp.: Proteins + H2O -> ? [Perona 1982]
Substrates and products in Artemia sp.: benzyloxycarbonyl-Arg-Arg-4-methoxy-beta-naphthylamide + H2O -> benzyloxycarbonyl-Arg-Arg + 4-methoxy-beta-naphthylamine [Perona 1982]; Bovine serum albumin + H2O -> Hydrolyzed bovine serum albumin [Perona 1982]; D-Pro-Phe-Arg-p-nitroanilide + H2O -> D-Pro-Phe-Arg + p-nitroaniline [Perona 1982]; D-Val-Leu-Lys-p-nitroanilide + H2O -> D-Val-Leu-Lys + p-nitroaniline [Perona 1982]; Protamine + H2O -> Hydrolyzed protamine [Perona 1982]
Activators (+) in Artemia sp.: dithiothreitol (activates) [Perona 1982]; EDTA (no effect at 0.5 mM) [Perona 1982]; thiol compounds (required for full activity) [Perona 1982]
Inhibitors (-) in Artemia sp.: antipain [Perona 1982]; Cu2+ [Perona 1982]; H2O2 [Perona 1982]; iodoacetic acid [Perona 1982]; KI [Perona 1982]; L-3-carboxy-2,3-trans-epoxypropionyl-leucylamido-(4-guanidino)butane (E-64) [Perona 1982]; leupeptin [Perona 1982]; N-ethylmaleimide (no inhibition at 1 mM) [Perona 1982]; p-chloromercuriphenyl sulfonic acid [Perona 1982]; p-hydroxymercuribenzoate [Perona 1982]; phenylmethanesulfonyl fluoride (no inhibition at 10 microM) [Perona 1982]; Zn2+ [Perona 1982]
KM in Artemia sp.: 0.02 mM for protamine [Perona 1982]; 0.02 mM for benzyloxycarbonyl-Arg-Arg-4-methoxy-beta-naphthylamide [Perona 1982]; 0.13 mM for D-Pro-Phe-Arg-p-nitroanilide [Perona 1982]
Source tissue in Artemia sp.: gastrula (dormant gastrula, cysts) [Perona 1982]
Post-translational modification in Artemia sp.: side-chain modification (glycoprotein) [Perona 1982]
Subunits in Artemia sp.: monomer (1*68000, gel filtration, SDS-PAGE) [Perona 1982]
Molecular weight in Artemia sp.: 68000 Da (filtration, SDS-PAGE) [Perona 1982]
pH optimum in Artemia sp.: 3.5 [Perona 1982]
pH stability in Artemia sp.: 3.3-7 (stable, optimum stability at pH 7.0) [Perona 1982]
Stability in Artemia sp.: glycerol stabilizes [Perona 1982]

Protein in Meretrix meretrix: studied in [Wang 2011]; B6CPA2 [Yao 2011]
Substrates and products in Meretrix meretrix: Nalpha-benzyloxycarbonyl-L-Arg-L-Arg-7-amido-4-trifluoromethylcoumarin + H2O -> Nalpha-benzyloxycarbonyl-L-Arg-L-Arg + 7-amino-4-trifluoromethylcoumarin [Yao 2011]
Inhibitors (-) in Meretrix meretrix: CA-074Me [Wang 2011]
KM in Meretrix meretrix: 0.00611 mM for Nalpha-carbobenzoxy-L-Arg-L-Arg-7-amido-4-trifluoromethylcoumarin (recombinant enzyme, at pH 7.3 and 37°C) [Yao 2011]
kcat in Meretrix meretrix: 277.6 s-1 for Nalpha-carbobenzoxy-L-Arg-L-Arg-7-amido-4-trifluoromethylcoumarin (recombinant enzyme, at pH 7.3 and 37°C) [Yao 2011]
kcat/KM in Meretrix meretrix: 45.4 mM-1 s-1 for Nalpha-carbobenzoxy-L-Arg-L-Arg-7-amido-4-trifluoromethylcoumarin (recombinant enzyme, at pH 7.3 and 37°C) [Yao 2011]
Specific activity in Meretrix meretrix: 74.4 µmol/min/mg (recombinant enzyme, at pH 7.3 and 37°C) [Yao 2011]
Function in Meretrix meretrix: physiological function (the enzyme has stimulatory effects on embryonic development, metamorphosis, and larval growth during larval development) [Wang 2011]; physiological function (cathepsin B is involved in the nutrient digestion of Meretrix meretrix) [Yao 2011]
Expression in Meretrix meretrix: up-regulated (the expression increases about 5fold in D-veliger (L2), and shows a peak in the pediveliger (L3) stage, significantly higher than that of L1 and L2 larvae) [Wang 2011]; up-regulated (starvation causes a slight increase in MmeCB protein synthesis in the digestive gland, while refeeding after starvation causes an apparent increase in MmeCB synthesis in digestive gland, gill and mantle. MmeCB mRNA in digestive gland is 3.5fold up-regulated by starvation) [Yao 2011]
Source tissue in Meretrix meretrix: digestive gland [Wang 2011]; embryo [Wang 2011]; epidermis [Wang 2011]; gill filament [Wang 2011]; larva [Wang 2011]; velum [Wang 2011]; adductor muscle [Yao 2011]; digestive gland (highest expression) [Yao 2011]; gill (moderate expression) [Yao 2011]; mantle (moderate expression) [Yao 2011]
Subunits in Meretrix meretrix: homodimer (2 * 37000, SDS-PAGE) [Yao 2011]
Molecular weight in Meretrix meretrix: 37000 Da (2 * 37000, SDS-PAGE) [Yao 2011]; 63000 Da (LC-ESI mass spectrometry) [Yao 2011]
Cloning in Meretrix meretrix: expressed in Escherichia coli BL21 cells [Yao 2011]
Purification in Meretrix meretrix: GSTrap FF column chromatography [Yao 2011]
Names used in Meretrix meretrix: MmeCB [Wang 2011, Yao 2011]

Protein in Schistosoma mansoni: studied in [Ghoneim 1995, Krautz-Peterson 2008]
Natural substrates and products in Schistosoma mansoni: Proteins + H2O -> ? [Ghoneim 1995]
Substrates and products in Schistosoma mansoni: benzyloxycarbonyl-Arg-Arg-4-methylcoumarin 7-amide + H2O -> benzyloxycarbonyl-Arg-Arg + 7-amino-4-methylcoumarin [Ghoneim 1995]; benzyloxycarbonyl-Phe-Arg-4-methylcoumarin-7-amide -> benzyloxycarbonyl-Phe-Arg + 7-amino-4-methylcoumarin [Ghoneim 1995]; globin + H2O -> partially degraded globin [Ghoneim 1995]; serum albumin + H2O -> partially degraded serum albumin [Ghoneim 1995]
Activators (+) in Schistosoma mansoni: dithiothreitol (activates) [Ghoneim 1995]; Schistosome asparaginyl endopeptidase, i.e. legumain, is not essential for cathepsin B1 activation in vivo [Krautz-Peterson 2008]
Inhibitors (-) in Schistosoma mansoni: benzyloxycarbonyl-Leu-Leu-Tyr-CHN2 [Ghoneim 1995]; benzyloxycarbonyl-Trp-Met-CHN2 [Ghoneim 1995]; L-3-carboxy-2,3-trans-epoxypropionyl-leucylamido-(4-guanidino)butane (E-64) [Ghoneim 1995]; L-trans-epoxysuccinyl-3,5-diiodo-L-tyrosylamido(3-methyl)-butane (compound 13b) [Ghoneim 1995]; L-trans-epoxysuccinyl-3,5-diiodo-L-tyrosylamido(3-methyl)-butane ethylester (compound 13a) [Ghoneim 1995]; N-(L-3-trans-carboxyoxirane-2-carbonyl)-Ile-Pro (CA-030) [Ghoneim 1995]; N-(L-3-trans-propylcarbamoyloxirane-2-carbonyl)-Ile-Pro (CA-074) [Ghoneim 1995]; peptidyl diazomethyl ketone derivatives (peptidyl diazomethanes) [Ghoneim 1995]
KM in Schistosoma mansoni: 0.021 mM for benzyloxycarbonyl-Phe-Arg-4-methylcoumaryl-7-amide [Ghoneim 1995]; 0.041 mM for benzyloxycarbonyl-Arg-Arg-4-methylcoumaryl-7-amide [Ghoneim 1995]
kcat in Schistosoma mansoni: 12.2 s-1 for benzyloxycarbonyl-Arg-Arg-4-methylcoumaryl-7-amide [Ghoneim 1995]; 49.5 s-1 for benzyloxycarbonyl-Phe-Arg-4-methylcoumaryl-7-amide [Ghoneim 1995]
Post-translational modification in Schistosoma mansoni: proteolytic modification (the protein is synthesized as a large 38 kDa precursor form which is proteolytically cleaved to yield a mature, active 31 kDa enzyme by the asparaginyl endopeptidase SmAE, i.e. schistosome legumain, SmAE is central to SmCB1 processing and activation) [Krautz-Peterson 2008]
Variants in Schistosoma mansoni: suppression of SmAE expression using RNA interference leads to an accumulation of unprocessed SmCB1 and a corresponding diminution in mature cathepsin B protein and cathepsin B enzyme activity in treated parasites [Krautz-Peterson 2008]
pH optimum in Schistosoma mansoni: 4-5 (globin degradation) [Ghoneim 1995]
Cloning in Schistosoma mansoni: SmCB1 expression analysis, expression in Pichia pastoris [Krautz-Peterson 2008]
Names used in Schistosoma mansoni: cathepsin B1 [Krautz-Peterson 2008]; Sm31 [Krautz-Peterson 2008]; SmCB1 [Krautz-Peterson 2008]

Protein in Scophthalmus maximus: Q27HX3 [Zhou 2015]
Substrates and products in Scophthalmus maximus: CBZ-L-Arg-L-Arg-4-nitroanilide + H2O -> L-Arg-L-Arg + 4-nitroaniline [Zhou 2015]
Expression in Scophthalmus maximus: down-regulated (lowest expression in liver an brain) [Zhou 2015]; up-regulated (expression is upregulated by bacterial infection in a time-dependent manner) [Zhou 2015]; up-regulated (highest expression in liver) [Zhou 2015]
Source tissue in Scophthalmus maximus: blood [Zhou 2015]; brain [Zhou 2015]; gill [Zhou 2015]; gut [Zhou 2015]; heart [Zhou 2015]; kidney [Zhou 2015]; liver [Zhou 2015]; muscle [Zhou 2015]; spleen (highest expression in liver) [Zhou 2015]
Variants in Scophthalmus maximus: C107S (mutant shows a reduced protease activity) [Zhou 2015]; H277A (mutant shows a reduced protease activity) [Zhou 2015]; N297A (mutant shows a very high reduced protease activity) [Zhou 2015]
Molecular weight in Scophthalmus maximus: 36000 Da (calculated from cDNA) [Zhou 2015]
pH optimum in Scophthalmus maximus: 5.5 (assay at) [Zhou 2015]
pH range in Scophthalmus maximus: 4.5-7 (60% of activity maintained) [Zhou 2015]
Temperature optimum in Scophthalmus maximus: 50 °C (assay at) [Zhou 2015]
Temperature range in Scophthalmus maximus: 25-55 °C (60% of activity maintained) [Zhou 2015]
Cloning in Scophthalmus maximus: expressed in Escherichia coli [Zhou 2015]
Names used in Scophthalmus maximus: cathepsin B [Zhou 2015]; SmCatB [Zhou 2015]

Protein in Macaca fuscata: monkey [Hirao 1984]
Natural substrates and products in Macaca fuscata: Proteins + H2O -> ? (muscle proteins) [Hirao 1984]
Substrates and products in Macaca fuscata: azocasein + H2O -> fragments of azocasein (poor substrate) [Hirao 1984]; benzyloxycarbonyl-Phe-Arg-4-methylcoumarin-7-amide -> benzyloxycarbonyl-Phe-Arg + 7-amino-4-methylcoumarin [Hirao 1984]; myosin + H2O -> hydrolyzed myosin [Hirao 1984]; neuropeptides + H2O -> hydrolyzed neuropeptides (such as Leu-enkephalin, beta-neoendorphin, alpha-neoendorphin, dynorphin(1-13), substance P) [Hirao 1984]
Activators (+) in Macaca fuscata: 2-mercaptoethanol (activates) [Hirao 1984]; cysteine (activates) [Hirao 1984]; dithiothreitol (activates) [Hirao 1984]; thiol compounds (required for full activity) [Hirao 1984]
Inhibitors (-) in Macaca fuscata: antipain [Hirao 1984]; chymostatin [Hirao 1984]; iodoacetic acid [Hirao 1984]; L-3-carboxy-2,3-trans-epoxypropionyl-leucylamido-(4-guanidino)butane (E-64) [Hirao 1984]; leupeptin [Hirao 1984]; N-tosyl-lysyl chloromethylketone [Hirao 1984]; N-tosyl-phenylalanine chloromethylketone [Hirao 1984]; p-chloromercuribenzoate [Hirao 1984]; p-chloromercuriphenyl sulfonic acid [Hirao 1984]
Source tissue in Macaca fuscata: muscle [Hirao 1984]
Molecular weight in Macaca fuscata: 24000 Da (gel filtration) [Hirao 1984]
pH optimum in Macaca fuscata: 4-5 (myosin as substrate) [Hirao 1984]; 6.5 (benzyloxycarbonyl-Phe-Arg-4-methylcoumaryl-7-amide as substrate) [Hirao 1984]
pH range in Macaca fuscata: 5.5-7 (activity decreases sharply above pH 7.0) [Hirao 1984]

Protein in Tetrahymena pyriformis: studied in [Banno 1983]
Natural substrates and products in Tetrahymena pyriformis: Proteins + H2O -> ? [Banno 1983]
Substrates and products in Tetrahymena pyriformis: azocasein + H2O -> fragments of azocasein [Banno 1983]; benzoyl-DL-Arg-beta-naphthylamide + H2O -> benzoyl-DL-Arg + beta-naphthylamine [Banno 1983]; benzoyl-DL-Arg-p-nitroanilide + H2O -> benzoyl-DL-Arg + p-nitroaniline [Banno 1983]; denatured hemoglobin + H2O -> hydrolyzed denatured hemoglobin [Banno 1983]
Inhibitors (-) in Tetrahymena pyriformis: 1-tosylamide-2-phenylethyl chloromethylketone [Banno 1983]; Chloroquine [Banno 1983]; chymostatin [Banno 1983]; Elastatinal [Banno 1983]; Hg2+ [Banno 1983]; leupeptin [Banno 1983]; Mg2+ [Banno 1983]; N-tosyl-lysyl chloromethylketone [Banno 1983]; p-chloromercuribenzoate [Banno 1983]
KM in Tetrahymena pyriformis: 1.2 mM for benzoyl-DL-Arg-beta-naphthylamide [Banno 1983]; 1.6 mM for benzoyl-DL-Arg-p-nitroanilide [Banno 1983]
Localisation in Tetrahymena pyriformis: extracellular [Banno 1983]
Subunits in Tetrahymena pyriformis: monomer (1 * 23000, gel filtration, SDS-PAGE) [Banno 1983]
Molecular weight in Tetrahymena pyriformis: 23000 Da (gel filtration, SDS-PAGE) [Banno 1983]
pH optimum in Tetrahymena pyriformis: 4.5-5.5 (denatured hemoglobin as substrate) [Banno 1983]; 6.7 (benzoyl-DL-Arg-p-nitroanilide substrate) [Banno 1983]; 8 (azocasein as substrate) [Banno 1983]

Protein in Ancylostoma caninum: canine hookworm [Harrop 1995]; studied in [Yang 2011]
Natural substrates and products in Ancylostoma caninum: Proteins + H2O -> ? [Harrop 1995]; Gelatin + H2O -> ? [Yang 2011]
Function in Ancylostoma caninum: physiological function (cathepsin B proteinase plays roles in the early development of Ancylostoma caninum) [Yang 2011]
Localisation in Ancylostoma caninum: extracellular [Harrop 1995]
Source tissue in Ancylostoma caninum: amphidial gland [Yang 2011]; anus [Yang 2011]; cuticle [Yang 2011]; egg [Yang 2011]; epidermis [Yang 2011]; esophagus [Yang 2011]; excretory canal [Yang 2011]; hypodermis [Yang 2011]; intestine [Yang 2011]; larva [Yang 2011]; pharyngeal gland [Yang 2011]
Subunits in Ancylostoma caninum: x * 28000, SDS-PAGE [Yang 2011]
Molecular weight in Ancylostoma caninum: 28000 Da (x * 28000, SDS-PAGE) [Yang 2011]
Cloning in Ancylostoma caninum: expressed in Escherichia coli BL21(DE3) cells [Yang 2011]
Names used in Ancylostoma caninum: cathepsin B proteinase [Yang 2011]; CP-2 [Yang 2011]

Protein in Scomber australasicus: mackerel [Jiang 1999]
Natural substrates and products in Scomber australasicus: Proteins + H2O -> ? [Jiang 1999]
Substrates and products in Scomber australasicus: benzyloxycarbonyl-Arg-Arg-4-methylcoumarin 7-amide + H2O -> benzyloxycarbonyl-Arg-Arg + 7-amino-4-methylcoumarin [Jiang 1999]; benzyloxycarbonyl-Phe-Arg-4-methylcoumarin-7-amide -> benzyloxycarbonyl-Phe-Arg + 7-amino-4-methylcoumarin [Jiang 1999]
Activators (+) in Scomber australasicus: 2-mercaptoethanol (activates) [Jiang 1999]; cysteine (activates) [Jiang 1999]; dithiothreitol (activates) [Jiang 1999]; glutathione (activates) [Jiang 1999]; thiol compounds (required for full activity) [Jiang 1999]
Inhibitors (-) in Scomber australasicus: antipain [Jiang 1999]; chymostatin [Jiang 1999]; Cu2+ [Jiang 1999]; Hg2+ [Jiang 1999]; iodoacetic acid [Jiang 1999]; L-3-carboxy-2,3-trans-epoxypropionyl-leucylamido-(4-guanidino)butane (E-64) [Jiang 1999]; leupeptin [Jiang 1999]; N-tosyl-lysyl chloromethylketone [Jiang 1999]
Source tissue in Scomber australasicus: muscle [Jiang 1999]
Molecular weight in Scomber australasicus: 28000 Da (gel filtration, SDS-PAGE) [Jiang 1999]
pH optimum in Scomber australasicus: 6.5 [Jiang 1999]
Temperature optimum in Scomber australasicus: 55 °C [Jiang 1999]
pH stability in Scomber australasicus: 4.5-7.5 (stable) [Jiang 1999]

Protein in Cynoglossus semilaevis: catB (G9FTP5) (tongue sole) [Chen 2012]
Substrates and products in Cynoglossus semilaevis: L-Arg-L-Arg-4-nitroanilide + H2O -> L-Arg-L-Arg + 4-nitroaniline [Chen 2012]
Function in Cynoglossus semilaevis: physiological function (cathepsin B is involved in host immune response during bacterial infection and vaccination) [Chen 2012]
Expression in Cynoglossus semilaevis: up-regulated (following experimental infection with Vibrio anguillarum, cathepsin B expression in head kidney increases to significant levels at 1 h, 4 h, 12 h, 24 h, and 48 h, with maximum induction (25fold) occurring at 4 h post-infection. In liver, significant inductions are observed at 1 h to 48 h post-infection, with maximum induction (36fold) occurring at 4 h post-infection) [Chen 2012]
Source tissue in Cynoglossus semilaevis: brain [Chen 2012]; gill [Chen 2012]; gut [Chen 2012]; head kidney [Chen 2012]; heart (lowest expression in heart) [Chen 2012]; liver (highest expression in liver) [Chen 2012]; muscle [Chen 2012]; spleen [Chen 2012]
Variants in Cynoglossus semilaevis: H277E (the mutant is dramatically reduced in proteolytic activity.) [Chen 2012]
Subunits in Cynoglossus semilaevis: x * 36250, calculated from amino acid sequence [Chen 2012]
Molecular weight in Cynoglossus semilaevis: 36250 Da (x * 36250, calculated from amino acid sequence) [Chen 2012]
pH optimum in Cynoglossus semilaevis: 5.5 [Chen 2012]
pH range in Cynoglossus semilaevis: 5-6.5 (more than 60% of maximum activity in the pH range of 5.0-6.5) [Chen 2012]
Temperature optimum in Cynoglossus semilaevis: 35 °C [Chen 2012]
Temperature range in Cynoglossus semilaevis: 20-50 °C (more than 60% of maximum activity between 20 und 50°C) [Chen 2012]
Cloning in Cynoglossus semilaevis: expressed in Escherichia coli BL21(DE3) cells [Chen 2012]
Purification in Cynoglossus semilaevis: Ni-NTA column chromatography [Chen 2012]
Names used in Cynoglossus semilaevis: CatB [Chen 2012]

Protein in Trachurus japonicus: A0A0P0YP15 [Yoshida 2015]
Substrates and products in Trachurus japonicus: benzyloxycarbonyl-Arg-Arg-7-amido-4-methylcoumarin + H2O -> benzyloxycarbonyl-Arg-Arg + 7-amino-4-methylcoumarin (17% of the activity compared to benzyloxycarbonyl-Phe-Arg-7-amido-4-methylcoumarin) [Yoshida 2015]; benzyloxycarbonyl-Phe-Arg-7-amido-4-methylcoumarin + H2O -> benzyloxycarbonyl-Phe-Arg + 7-amino-4-methylcoumarin [Yoshida 2015]; Boc-Phe-Ser-Arg-7-amido-4-methylcoumarin + H2O -> Boc-Phe-Ser-Arg + 7-amino-4-methylcoumarin (29% of the activity compared to benzyloxycarbonyl-Phe-Arg-7-amido-4-methylcoumarin) [Yoshida 2015]; Boc-Val-Pro-Arg-7-amido-4-methylcoumarin + H2O -> Boc-Val-Pro-Arg + 7-amino-4-methylcoumarin (8% of the activity compared to benzyloxycarbonyl-Phe-Arg-7-amido-4-methylcoumarin) [Yoshida 2015]; no activity with Arg-7-amido-4-methylcoumarin [Yoshida 2015]; Suc-Leu-Leu-Val-Tyr-7-amido-4-methylcoumarin + H2O -> Suc-Leu-Leu-Val-Tyr + 7-amino-4-methylcoumarin (6% of the activity compared to benzyloxycarbonyl-Phe-Arg-7-amido-4-methylcoumarin) [Yoshida 2015]
Activators (+) in Trachurus japonicus: 2-mercaptoethanol (2.0 mM, 1.75fold activation) [Yoshida 2015]; EDTA (1.0 mM, 1.2fold activation) [Yoshida 2015]
Inhibitors (-) in Trachurus japonicus: CA-074 (0.01 mM, 97% loss of activity) [Yoshida 2015]; chymostatin (0.1 mM, 96% loss of activity) [Yoshida 2015]; E-64 (0.01 mM, 99% loss of activity) [Yoshida 2015]; Pefabloc SC (1.0 mM, 11% loss of activity) [Yoshida 2015]
Localisation in Trachurus japonicus: lysosome [Yoshida 2015]
Source tissue in Trachurus japonicus: muscle [Yoshida 2015]
Post-translational modification in Trachurus japonicus: glycoprotein [Yoshida 2015]
Subunits in Trachurus japonicus: x * 28000 (heavy chain), x * 60000 (light chain), SDS-PAGE [Yoshida 2015]
pH optimum in Trachurus japonicus: 5 [Yoshida 2015]
pH range in Trachurus japonicus: 4-6 (pH 4.0: about 40% of maximal activity, pH 6.0: about 60% of maximal activity) [Yoshida 2015]
Temperature optimum in Trachurus japonicus: 50 °C [Yoshida 2015]
Temperature range in Trachurus japonicus: 45-60 °C (45°C: about 45% of maximal activity, 60°C: about 45% of maximal activity) [Yoshida 2015]
Application in Trachurus japonicus: food industry (the gel strength of modori gel is increased by suppression of cathepsin B activity using CA-074. Cathepsin B may cause modori phenomenon. Therefore, our results suggest that natural cysteine protease inhibitor, such as oryzacystatin derived from rice may apply to surimi-based product processing of horse mackerel to improve the quality of thermal gels) [Yoshida 2015]

Protein in Gallus gallus: studied in [Wada 1988]
Natural substrates and products in Gallus gallus: Proteins + H2O -> ? (turnover of intracellular proteins) [Wada 1988]
Substrates and products in Gallus gallus: benzoyl-DL-Arg-p-nitroanilide + H2O -> benzoyl-DL-Arg + p-nitroaniline [Wada 1988]; benzyloxycarbonyl-Phe-Arg-4-methylcoumarin-7-amide -> benzyloxycarbonyl-Phe-Arg + 7-amino-4-methylcoumarin [Wada 1988]
Inhibitors (-) in Gallus gallus: antipain (93% inhibition at 1 microM) [Wada 1988]; chymostatin (85% inhibition at 5 microM) [Wada 1988]; iodoacetic acid (100% inhibition at 0.5 mM) [Wada 1988]; leupeptin (98% inhibition at 1 microM) [Wada 1988]; phenylmethanesulfonyl fluoride (no inhibition at 0.1 mM) [Wada 1988]
KM in Gallus gallus: 0.2 mM for benzyloxycarbonyl-Phe-Arg-4-methylcoumaryl-7-amide [Wada 1988]; 20 mM for benzoyl-DL-Arg-p-nitroanilide [Wada 1988]
kcat in Gallus gallus: 2.4 s-1 for benzyloxycarbonyl-Phe-Arg-4-methylcoumaryl-7-amide [Wada 1988]; 83 s-1 for benzoyl-DL-Arg-p-nitroanilide [Wada 1988]
Source tissue in Gallus gallus: liver [Wada 1988]
Subunits in Gallus gallus: dimer (1 * 24500 or 25500 + 1 * 5000, SDS-PAGE) [Wada 1988]
Molecular weight in Gallus gallus: 24500 Da (1 * 24500 or 25500 + 1 * 5000, SDS-PAGE) [Wada 1988]; 28000 Da (gel filtration) [Wada 1988]
pH optimum in Gallus gallus: 6.2 [Wada 1988]
pH range in Gallus gallus: 5.5-7 [Wada 1988]
pH stability in Gallus gallus: 4-7.5 (stable) [Wada 1988]
Storage in Gallus gallus: -80°C, pH 7.5, 3 months, stable [Wada 1988]

Protein in Penaeus vannamei: studied in [Stephens 2012]
Substrates and products in Penaeus vannamei: L-Arg-L-Arg-7-amido-4-methylcoumarin + H2O -> L-Arg-L-Arg + 7-amino-4-methylcoumarin [Stephens 2012]
Specific activity in Penaeus vannamei: 0.00001 µmol/min/mg (enzyme from hemocytes, using L-Arg-L-Arg-7-amido-4-methylcoumarin as substrate, at pH 5.5 and 30°C) [Stephens 2012]; 0.06329 µmol/min/mg (enzyme from intestine, using L-Arg-L-Arg-7-amido-4-methylcoumarin as substrate, at pH 5.5 and 30°C) [Stephens 2012]; 0.2 µmol/min/mg (enzyme from muscle, using L-Arg-L-Arg-7-amido-4-methylcoumarin as substrate, at pH 5.5 and 30°C) [Stephens 2012]; 0.2704 µmol/min/mg (enzyme from gastric juice, using L-Arg-L-Arg-7-amido-4-methylcoumarin as substrate, at pH 5.5 and 30°C) [Stephens 2012]; 0.6669 µmol/min/mg (enzyme from midgut gland, using L-Arg-L-Arg-7-amido-4-methylcoumarin as substrate, at pH 5.5 and 30°C) [Stephens 2012]
Expression in Penaeus vannamei: up-regulated (cathepsin B mRNA expression is induced about 120 h after starvation) [Stephens 2012]
Source tissue in Penaeus vannamei: gastric juice [Stephens 2012]; gill (highest expression and high activity in gills) [Stephens 2012]; hemocyte (high expression but no activity in hemocytes) [Stephens 2012]; intestine [Stephens 2012]; midgut gland [Stephens 2012]; the enzyme is not expressed in pleopods and eye stalk [Stephens 2012]; muscle [Stephens 2012]; terminal ampoule [Stephens 2012]
Subunits in Penaeus vannamei: x * 26900, calculated from amino acid sequence [Stephens 2012]
Molecular weight in Penaeus vannamei: 26900 Da (x * 26900, calculated from amino acid sequence) [Stephens 2012]
pI in Penaeus vannamei: 6.1 (calculated from amino acid sequence) [Stephens 2012]
Names used in Penaeus vannamei: CathB [Stephens 2012]

References:
[Wada 1988] Wada, K.; Tanabe, T. Purification and characterization of chicken liver cathepsin B (1988), J. Biochem., 104, 472-476.
[Harrop 1995] Harrop, S.A.; Sawangjaroen, N.; Prociv, P.; Brindley, P.J. Characterization and localization of cathepsin B proteinases expressed by adult Ancylostoma caninum hookworms (1995), Mol. Biochem. Parasitol., 71, 163-171.
[Hirao 1984] Hirao, T.; Hara, K.; Takahashi, K. Purification and characterization of cathepsin B from monkey skeletal muscle (1984), J. Biochem., 95, 871-879.
[Banno 1983] Banno, Y.; Yano, K.; Nozawa, Y. Purification and characterization of a secreted protease from Tetrahymena pyriformis (1983), Eur. J. Biochem., 132, 563-568.
[Perona 1982] Perona, R.; Vallejo, C.G. The lysosomal proteinase of Artemia. Purification and characterization (1982), Eur. J. Biochem., 124, 357-362.
[Jiang 1999] Jiang, S.T.; Lee, J.J.; Chen, H.C. Purification and characterization of cathepsin B from ordinary muscle of mackerel (Scomber australasicus) (1999), J. Agric. Food Chem., 42, 1073-1079.
[Ghoneim 1995] Ghoneim, H.; Klinkert, M.Q. Biochemical properties of purified cathepsin B from Schistosoma mansoni (1995), Int. J. Parasitol., 25, 1515-1519.
[Krautz-Peterson 2008] Krautz-Peterson, G.; Skelly, P.J. Schistosome asparaginyl endopeptidase (legumain) is not essential for cathepsin B1 activation in vivo (2008), Mol. Biochem. Parasitol., 159, 54-58.
[Ranjit 2008] Ranjit, N.; Zhan, B.; Stenzel, D.J.; Mulvenna, J.; Fujiwara, R.; Hotez, P.J.; Loukas, A. A family of cathepsin B cysteine proteases expressed in the gut of the human hookworm, Necator americanus (2008), Mol. Biochem. Parasitol., 160, 90-99.
[Stephens 2012] Stephens, A.; Rojo, L.; Araujo-Bernal, S.; Garcia-Carreno, F.; Muhlia-Almazan, A. Cathepsin B from the white shrimp Litopenaeus vannamei: cDNA sequence analysis, tissues-specific expression and biological activity (2012), Comp. Biochem. Physiol. B, 161, 32-40.
[Chen 2012] Chen, L.; Sun, L. Cathepsin B of Cynoglossus semilaevis: identification, expression, and activity analysis (2012), Comp. Biochem. Physiol. B, 161, 54-59.
[Yang 2011] Yang, Y.; Qin, W.; Wei, H.; Ying, J.; Zhen, J. Characterization of cathepsin B proteinase (AcCP-2) in eggs and larvae stages of hookworm Ancylostoma caninum (2011), Exp. Parasitol., 129, 215-220.
[Wang 2011] Wang, X.; Liu, B.; Tang, B.; Xiang, J. Potential role of cathepsin B in the embryonic and larval development of clam Meretrix meretrix (2011), J. Exp. Zool. B, 316 B, 306-312.
[Yao 2011] Yao, X.; Zhang, J.; Sun, J.; Liu, B. Recombinant expression, characterization and expressional analysis of clam Meretrix meretrix cathepsin B, an enzyme involved in nutrient digestion (2011), Mol. Biol. Rep., 38, 1861-1868.
[Chantree 2013] Chantree, P.; Phatsara, M.; Meemon, K.; Chaichanasak, P.; Changklungmoa, N.; Kueakhai, P.; Lorsuwannarat, N.; Sangpairoj, K.; Songkoomkrong, S.; Wanichanon, C.; Itagaki, T.; Sobhon, P. Vaccine potential of recombinant cathepsin B against Fasciola gigantica (2013), Exp. Parasitol., 135, 102-109.
[Zhou 2015] Zhou, Z.J.; Qiu, R.; Zhang, J. Molecular characterization of the cathepsin B of turbot (Scophthalmus maximus) (2015), Fish Physiol. Biochem., 41, 473-483.
[Siricoon 2015] Siricoon, S.; Vichasri Grams, S.; Lertwongvisarn, K.; Abdullohfakeeyah, M.; Smooker, P.M.; Grams, R. Fasciola gigantica cathepsin B5 is an acidic endo- and exopeptidase of the immature and mature parasite (2015), Biochimie, 119, 6-15 .
[Yoshida 2015] Yoshida, A.; Ohta, M.; Kuwahara, K.; Cao, M.J.; Hara, K.; Osatomi, K. Purification and characterization of cathepsin B from the muscle of horse mackerel Trachurus japonicus (2015), Mar. Drugs, 13, 6550-6565 .